# phenol/toluene 2-monooxygenase (NADH) P5/A5
KEGG ortholog K16246
Symbol: dmpP, poxF, tomA5
EC: 1.14.13.244, 1.14.13.243

Reactions catalysed:
- Toluene + Oxygen + NADH + H+ <=> o-Cresol + NAD+ + H2O (R03560)
- o-Cresol + Oxygen + NADH + H+ <=> 2,3-Dihydroxytoluene + NAD+ + H2O (R03608)
- Benzene + Oxygen + NADH + H+ <=> Phenol + NAD+ + H2O (R10042)
- Phenol + Oxygen + NADH + H+ <=> Catechol + NAD+ + H2O (R10043)

Pathways:
- Chlorocyclohexane and chlorobenzene degradation (map00361)
- Benzoate degradation (map00362)
- Toluene degradation (map00623)
- Metabolic pathways (map01100)
- Microbial metabolism in diverse environments (map01120)
- Degradation of aromatic compounds (map01220)

Modules:
- Benzene degradation, benzene => catechol (M00548)

Functional classification:
- Enzymes > 1. Oxidoreductases > 1.14  Acting on paired donors, with incorporation or reduction of molecular oxygen > 1.14.13  With NADH or NADPH as one donor, and incorporation of one atom of oxygen into the other donor > 1.14.13.243  toluene 2-monooxygenase
- Enzymes > 1. Oxidoreductases > 1.14  Acting on paired donors, with incorporation or reduction of molecular oxygen > 1.14.13  With NADH or NADPH as one donor, and incorporation of one atom of oxygen into the other donor > 1.14.13.244  phenol 2-monooxygenase (NADH)

Cross-references:
- COG: COG0543 COG0633

References:
- Nordlund I et al. Complete nucleotide sequence and polypeptide analysis of multicomponent phenol hydroxylase from Pseudomonas sp. strain CF600. J Bacteriol 172:6826-33 (1990) PMID:2254258
- Canada KA et al. Directed evolution of toluene ortho-monooxygenase for enhanced 1-naphthol synthesis and chlorinated ethene degradation. J Bacteriol 184:344-9 (2002) doi:10.1128/jb.184.2.344-349.2002
